Revised NRPS–PKS pathway for the biosynthesis of renieramycin E (3) and jorumycidine (4)
Jorumycidine, a hexacyclic bis-tetrahydroisoquinoline alkaloid from marine symbiosis reveals new biosynthetic logic for anticancer design. Genoveffa Nuzzo, et al. Commun Chem. 2026;9(NA). PMC13249901, F2

The top panel shows the ren biosynthetic gene cluster (BGC) of the endosymbiont of Haliclona sp., as reported by Tianero et al.13 Genes are color-coded according to our revised functional annotation: dark blue, revised substrate preparation; brown, NRPS core biosynthetic genes; green, revised tailoring enzymes; light blue, revised C2-generating enzymes; pink, revised PKS-related genes. The middle panel depicts the domain organization of the encoded NRPS (in blue and grey) and PKS (in pink) enzymes according to our re-annotation. Domains are indicated by colored circles: A adenylation, C condensation, PCP peptidyl carrier protein, PS Pictet–Spengler, TE thioesterase, FAAL fatty acyl-AMP ligase, ACP acyl carrier protein, AT acyltransferase. The bottom panel illustrates the proposed mixed NRPS-PKS biosynthetic pathway, highlighting the sequential incorporation of modified tyrosine units, formation of the bis-THIQ scaffold through dual Pictet–Spengler condensations, and subsequent late-stage tailoring reactions. Acetylation mediated by the renK-encoded AT–ACP modules leads to the formation of renieramycin E (3), whereas hydrolytic cleavage of the angelate side chain gives rise to the novel hexacyclic compound jorumycidine (4). Key homologous genes in the biosynthesis of quinocarcin (qcn) and saframycins (sfmc) are reported in green
